Organism: Cannabis sativa
Category: Metabolic

Description:
Hexanoate is first catalyzed to make hexanoyl-CoA with the enzyme hexanoyl CoA synthase in the cytosol and within the membrane of the cell. Hexanoyl-CoA branches paths to olivetol biosynthesis which creates the byproducts of this pathway. The other pathway is catalyzed by olivetol synthase to make 3,5-dioxodecanoyl-CoA which is catalyzed to make 3,5,7-trioxododecanoyl-CoA. This is similar to the olivetol biosynthesis pathway, however here 3,5,7-trioxododecanoyl-CoA is catalyzed by olivetolic acid cyclase to make olivetolate. This takes place in the cytoplasm. Olivetolate along with geranyl diphosphate is catalyzed by olivetolate geranyltransferase to make cannabigerolate or cannabigerolic acid. This compound branches into three separate pathways each catalyzed by a different enzymes. One pathway is catalyzed by Δ9-tetrahydrocannabinolate synthase along with oxygen to make Δ9-tetrahydrocannabinolate. This compound spontaneously reacts with hydrogen to synthesize the drug Δ9-tetrahydrocannabinol (THC). The second pathway is catalyzed by cannabidiolate synthase and oxygen to make cannabidiolate or cannabidiolic acid. Cannabidiolate spontaneously reacts with hydrogen to synthesize the drug cannabidiol (CBD). The final pathway is catalyzed by cannabichromenate synthase along with an unknown oxidized electron carrier to make cannabichromenate or cannabichromenic acid. This, like the others, spontaneously reacts with hydrogen to synthesize the drug cannabichromene (CBC).

Compounds and other labels in the diagram:
an unknown oxidized electron acceptor; an unknown reduced electron acceptor; FAD; Geranyl-PP; Hexanoyl-CoA; Malonyl-CoA; Tetrahydrocannabinol

References:
PMID 6115009, PMID 11043660, PMID 11248677, PMID 22802619, PMID 9862135, PMID 15120113

Pathway: Cannabinoid Biosynthesis (PW126600)